A KEGG ortholog group

## Diseases
- Hypogonadotropic hypogonadism (H00255)

## Functional classification
- KEGG Orthology (KO) > Not Included in Pathway or Brite > Unclassified: signaling and cellular processes > Signaling proteins

Name of this ortholog: protein NDNF
KEGG ortholog K25687
Symbol: NDNF

## Genes in model organisms
- Homo sapiens (human): NDNF
- Mus musculus (house mouse): Ndnf
- Drosophila melanogaster (fruit fly): nord
- Caenorhabditis elegans (nematode): ndnf-1
- Rattus norvegicus (rat): Ndnf
- Danio rerio (zebrafish): ndnfl, ndnf

## Cross-references
- GO: 0008201

## References
- Kuang XL et al. Spatio-temporal expression of a novel neuron-derived neurotrophic factor (NDNF) in mouse brains during development. BMC Neurosci 11:137 (2010) doi:10.1186/1471-2202-11-137
